Lpar2, lysophosphatidic acid receptor 2 (Mus musculus)
======================================================

Lipid-related gene in the LIPID MAPS Proteome Database (LMP002445). Gene ID 53978. UniProt Q6P290.

Synonyms: Edg4; IPA2; LPA2
Map Location: 8 B3.3 8 33.91 cM
Similarity: Belongs to the G-protein coupled receptor 1 family.
GO function: lysophosphatidic acid receptor activity (IEA); PDZ domain binding (IPI)
GO process: activation of MAPK activity (IDA); G-protein coupled receptor signaling pathway (IDA); positive regulation of MAPK cascade (IDA); positive regulation of Rho protein signal transduction (IDA)
GO component: cell surface (IEA); endocytic vesicle (IEA); integral component of membrane (IEA)
Domains: G protein-coupled receptor, rhodopsin-like; GPCR, rhodopsin-like, 7TM; Lysophosphatidic acid receptor; Lysophosphatidic acid receptor EDG-4